Transport systems of one family in the Transporter Classification Database (Putative transport proteins).

Erv29 of 310 aas and 4 (determined) to 7 (predicted) TMSs (Foley et al. 2007).
Example: Erv29 of Saccharomyces cerevisiae
Substrates: protein polypeptide chain
Protein: ERV29 (P53337) - ER-derived vesicles protein ERV29 - Saccharomyces cerevisiae (strain ATCC 204508 / S288c) (Baker's yeast) - 7 TMS - Endoplasmic reticulum membrane / Multi-pass membrane protein

Surfeit locus protein 4 of 269 aas and 8 predicted TMSs in a 4 + 4 TMS arrangement, Surf-4 or Surf4. It has amplification and increased expression in the tumor tissues of several human cancer patients. Overexpression of SURF4 leads to increased cell proliferation, migration, and maintenance of anchorage-independent growth. In addition, NIH3T3 cells overexpressing SURF4 induced tumor growth in mice (Kim et al. 2018). Surf-4, together with SAR1B (SARA2; SARB, of 198 aas and 0 TMSs; Q9Y6B6), ensures delivery of the packages to the cell membrane for secretion, and receptor-mediated ER export of lipoproteins controls lipid homeostasis in mice and humans (Wang et al. 2020). It functions as a cargo receptor, mediating cargo transport from the ER and the Golgi apparatus via the canonical coat protein complex II (COPII)-coated vesicles (Shen et al. 2022). It also participates in ER-Golgi protein trafficking through a tubular network and facilitates retrograde transport of cargos from the Golgi apparatus to the ER through COPI-coated vesicles (Shen et al. 2022). An overview of receptor-mediated transport of secretory proteins from the ER to the Golgi, with a focus on the current understanding of two mammalian cargo receptors: the LMAN1-MCFD2 complex and SURF4, has appeared (Zhang et al. 2023).
Example: Surf-4 of Homo sapiens
Protein: SURF4 (O15260) - Surfeit locus protein 4 - Homo sapiens (Human) - 5 TMS - Endoplasmic reticulum membrane / Multi-pass membrane protein

ER-derived vesicles protein ERV29 of 292 aas and 8 TMSs in a 1 + 3 + 4 TMS arrangement. This protein may be distantly related to 2.A.7.43.
Example: ERV29 of Verticillium alfalfae
Protein: XP_003003461.1 - ER-derived vesicles protein ERV29 - Verticillium alfalfae VaMs.102 - 8 TMS

Uncharacterized protein of the DoxX family of 139 aas and 4 TMSs.
Example: UP of Planktothrix tepida
Protein: WP_072720259.1 - DoxX family protein - Planktothrix tepida - 4 TMS

DoxX family protein of 137 aas and 4 TMSs.
Example: DoxX homologue of Burkholderia ptereochthonis
Protein: SAK80392.1 - DoxX family protein - Burkholderia ptereochthonis - 4 TMS

DoxX/SURF4 family protein of 158 aas and 4 TMSs, YphA of unknown function.
Example: DoxX of Rubinisphaera brasiliensis
Protein: WP_013628319.1 - DoxX family protein - Rubinisphaera brasiliensis - 4 TMS

Quinol oxidase of 145 aas and 4 TMSs. Uncharacterized membrane protein, YphA, of the DoxX/SURF4 family
Example: YphA of Burkholderia pseudomallei
Protein: WP_038790829.1 - quinol oxidase - Burkholderia pseudomallei - 4 TMS

DoxX family member of 158 aas and 4 TMSs
Example: DoxX of Candidatus Wolfebacteria bacterium
Protein: AKM78436.1 - DoxX family protein - Candidatus Wolfebacteria bacterium GW2011_GWB1_47_1 - 4 TMS

DoxX of 141 aas and 4 TMSs. The superoxide-detoxifying enzyme (SodA), DoxX, and a predicted thiol-oxidoreductase (SseA) form a membrane-associated oxidoreductase complex (MRC) that physically links radical detoxification with cytosolic thiol homeostasis. Loss of any MRC component correlated with defective recycling of mycothiol and accumulation of cellular oxidative damage (Nambi et al. 2015).
Example: DoxX of Mycobacterium tuberculosis
Protein: R4MM06 - Uncharacterized protein - Mycobacterium tuberculosis CAS/NITR204 - 4 TMS

Protein of 541 aas and 6 TMSs with an N-terminal DoxX domain with 5 TMSs, and a C-terminal PHP (polymerase - histidinol-P - phosphatase) domain.
Example: DoxX - PHP domain protein of Lokiarchaeum sp. GC14_75
Protein: KKK46576 - KKK46576.1 PHP domain protein - Lokiarchaeum sp. GC14_75 - 6 TMS

DoxX family proteinof 570 aas and 5 N-terminal TMSs within the DoxX domain.
Example: DoxX family protein of Aequorivita soesokkakensis
Protein: WP_068761139.1 - DoxX family protein - Aequorivita soesokkakensis - 5 TMS

DoxX domain protein of 138 aas and 4 TMSs
Example: DoxX of Lysinibacillus sp.
Protein: WP_053485284.1 - hypothetical protein - Lysinibacillus sp. FJAT-14745 - 4 TMS

DoxX family protein of 148 aas and 4 TMSs.
Example: DoxX of Hylemonella gracilis
Protein: WP_131276719.1 - DoxX family protein - Hylemonella gracilis - 3 TMS

This is The ER to Golgi Transport Factor (ER/G-TF) Family (TC 9.B.214).